MNXR132179: reaction in the MetaNetX namespace

Reaction: Enzyme-ligand complex = Glycine oxidase + acetate
Not balanced or not checked.
Compounds:
- Enzyme-ligand complex (MNXM162296; sabiorkM:29030)
- Glycine oxidase (MNXM162839; sabiorkM:29062)
- acetate (MNXM26; chebi:30089), C2H3O2, charge -1, SMILES CC(=O)[O-]

The same reaction in each source database:
- SABIO-RK 13620: Acetate + Glycine oxidase = Enzyme-ligand complex
